EC 1.8.1.15: mycothione reductase (BRENDA)
Reaction: 2 mycothiol +
Synonyms: MSH disulfide reductase, MTR, mycothiol disulfide reductase, mycothiol-disulfide reductase, mycothione reductase, NADPH-dependent mycothiol reductase
MetaCyc pathways: mycothiol oxidation

Protein in Mycobacterium tuberculosis: studied in [Patel 1998, Patel 2001, Mahapatra 2007, Newton 2008, Stewart 2008, Hamilton 2009, Kumar 2018, Oosthuizen 2019]; mtr (P9WHH3) [Patel 1999, Kumar 2017]
Natural substrates and products in Mycobacterium tuberculosis: mycothione + NADPH -> mycothiol + NADP+ [Patel 1998]; mycothiol disulfide reductase (Mtr) interacts with the oxido-reductase Mycoredoxin-1 (Mrx-1). the MtMtr-MtMrx-1 interaction is characterized by a fast exchange regime, critical residues by NMR spectroscopy and docking studies, overview [Kumar 2017]; mycothione + NADPH + H+ -> 2 mycothiol + NADP+ [Kumar 2017, Kumar 2018, Oosthuizen 2019]
Substrates and products in Mycobacterium tuberculosis: 2,6-dimethylbenzoquinone + NADPH -> ? [Patel 1999]; 2-methyl-1,4-naphthoquinone + alpha-NADPH -> ? [Patel 1999]; 5,8-dihydroxy-1,4-naphthoquinone + NADPH -> ? [Patel 1999]; 5-hydroxy-1,4-naphthoquinone + NADPH -> ? [Patel 1999]; des-myo-inositol mycothione + NADH -> ? [Patel 1999, Patel 2001, Newton 2008]; des-myo-inositol mycothione + reduced beta-nicotinamide hypoxanthine dinucleotide -> ? [Patel 1999]; des-myo-inositol mycothione + reduced beta-nicotinamide hypoxanthine dinucleotide phosphate -> ? [Patel 1999]; des-myo-inositol mycothione + thio-NADH -> ? [Patel 1999]; des-myo-inositol mycothione + thio-NADPH -> ? [Patel 1999]; desmyoinositol mycothione + NADPH -> ? [Patel 1999]; DTNB + NADPH -> ? [Patel 1999]; mycothione + NADPH -> mycothiol + NADP+ [Patel 1999, Newton 2008, Stewart 2008]; 7-methyljuglone + NADPH -> ? (potent subversive substrate) [Mahapatra 2007]; 8-chloro-5-methoxy-7-methyl-1,4-naphthoquinone + NADPH -> ? [Mahapatra 2007]; diospyrin + NADPH -> ? (subversive substrate) [Mahapatra 2007]; juglone + NADPH -> ? (subversive substrate) [Mahapatra 2007]; menadione + NADPH -> ? (subversive substrate) [Mahapatra 2007]; many naphthoquinones operate as subversive substrates. The native functions of these enzyme involves the NADPH-dependent reduction of disulfide bonds in the substrate. The enzyme-mediated toxicity of quinones/naphthoquinones is a consequence of their enzymatic reduction to semiquinone radicals. The naphthoquinone is then regenerated via the concomitant reduction of oxygen to toxic superoxide anion radicals. In this manner the naphthoquinone substrate is regenerated and the futile redox cycle continues [Mahapatra 2007]; neodiospyrin + NADPH -> ? (subversive substrate) [Mahapatra 2007]; AcCys-GlcN + NADPH -> ? [Newton 2008]; AcCys-GlcN-1-O-CH2Ph + NADPH -> ? [Newton 2008]; AcCys-GlcN-1-O-CH3 + NADPH -> ? [Newton 2008]; 2-(-N-acetyl-L-cysteinyl) amino-2-deoxy-alpha-D-glucopyranoside disulfide + NADPH -> ? [Stewart 2008]; benzyl 2-(-N-acetyl-L-cysteinyl) amino-2-deoxy-alpha-D-glucopyranoside disulfide + NADPH -> ? [Stewart 2008]; methyl 2-(-N-acetyl-L-cysteinyl) amino-2-deoxy-alpha-D-glucopyranoside disulfide + NADPH -> ? [Stewart 2008]; 5-(benzyl 2-(-N-acetyl-L-cysteinyl) amino-2-deoxy-alpha-D-glucopyranoside)-dithio-2-nitrobenzoate + NADPH -> ? (a 5,5'-dithiobis-2-nitrobenzoic acid (DTNB)-coupled assay is developed. The mixed disulfide substrate liberates one molecule of TNB on NADPH-dependent reduction by Mycobacterium tubercolosis reductase. The liberated mycothiol analogue then reacts with DTNB to regenerate the mixed disulfide substrate and another molecule of TNB. Reaction progress can be measured by the increase in absorbance (412 nm) from the two molecules of TNB produced per turn of this catalytic cycle) [Hamilton 2009]
Substrates and products in Mycobacterium tuberculosis: benzyl 2-(N-acetyl-L-cysteinyl)amino-2-deoxy-alpha-D-glucopyranoside disulfide + NADPH -> ? [Hamilton 2009]; dimeric mycothiol disulfide + NADPH -> 2 mycothione + H+ [Hamilton 2009]
Cofactors in Mycobacterium tuberculosis: FAD (1 mol FAD per monomer) [Patel 1999]; NADPH [Patel 1999, Mahapatra 2007, Newton 2008, Stewart 2008, Hamilton 2009, Oosthuizen 2019]; FAD [Newton 2008, Kumar 2018]; FAD (the FAD-binding- and interface domain participate in the dimer formation) [Kumar 2017]; NADPH (structure analysis of the two NADPH-binding domains inside the dimeric MtMtr in different conformations) [Kumar 2017]; NADPH (dependent on) [Kumar 2018]
Inhibitors (-) in Mycobacterium tuberculosis: 2-(5-bromo-2-methoxyphenyl)acrylonitrile (time-dependent inhibitor) [Hamilton 2009]; DMSO (in the presence of 4% (v/v) DMSO, Mycobacterium tubercolosis reductase activity is reduced by only 10%. It is recommended that the DMSO content in sets of inhibition assays should be kept at a constant with 4% (v/v) DMSO as the upper limit) [Hamilton 2009]; plant extracts from Alectra sessiliflora, Aloe plicatilis, Eucomis humilis, Eucomis vandermerwei, Euphorbia tirrucalli, Faurea saligna, Merwillia plumbea, Salvia africana-lutea, Sphedamnocarpus pruriens, Tarchonanthus camphorates, Typha capensis, Typha minima, and Withania somnifera show inhibitory activities against the enzyme exhibiting IC50 values of 0.1678, 0.9934, 0.3206, 0.1347, 0.2391, 0.042, 0.2361, 0.1023, 0.0615, 0.1329, 0.0538, 0.0479, and 0.1624 mg/ml, respectively [Oosthuizen 2019]
Ki in Mycobacterium tuberculosis: 1.11 mM for 2-(5-bromo-2-methoxyphenyl)acrylonitrile (kinact: 0.22/min) [Hamilton 2009]
KM in Mycobacterium tuberculosis: 0.4 mM for des-myo-inositol mycothione [Patel 1998]; 0.001 mM for thio-NADPH (des-myo-inositol mycothione as second substrate) [Patel 1999]; 0.008 mM for beta-NADPH (des-myo-inositol mycothione as second substrate) [Patel 1999]; 0.023 mM for reduced beta-nicotinamide hypoxanthine dinucleotide phosphate (des-myo-inositol mycothione as second substrate) [Patel 1999]; 0.043 mM for NADH (des-myo-inositol mycothione as second substrate) [Patel 1999]; 0.055 mM for alpha-NADPH (des-myo-inositol mycothione as second substrate) [Patel 1999]; 0.073 mM for mycothione [Patel 1999]; 0.09 mM for thio-NADH (des-myo-inositol mycothione as second substrate) [Patel 1999]; 0.2 mM for reduced beta-nicotinamide hypoxanthine dinucleotide (des-myo-inositol mycothione as second substrate) [Patel 1999]; 0.24 mM for 2-methyl-1,4-naphthoquinone [Patel 1999]; 0.34 mM for 5,8-Dihydroxy-1,4-naphthoquinone [Patel 1999]; 0.51 mM for des-myo-inositol mycothione [Patel 1999]; 0.54 mM for 5-hydroxy-1,4-naphthoquinone [Patel 1999]; 3.3 mM for DTNB [Patel 1999]; 4 mM for 2,6-dimethylbenzoquinone [Patel 1999]; 0.118 mM for diospyrin (pH 7.6, 30°C) [Mahapatra 2007]; 0.142 mM for 8-chloro-5-methoxy-7-methyl-1,4-naphthoquinone (pH 7.6, 30°C) [Mahapatra 2007]; 0.308 mM for neodiospyrin (pH 7.6, 30°C) [Mahapatra 2007]; 0.732 mM for menadione (pH 7.6, 30°C) [Mahapatra 2007]; 1.088 mM for juglone (pH 7.6, 30°C) [Mahapatra 2007]; 2.365 mM for 7-methyljuglone (pH 7.6, 30°C) [Mahapatra 2007]; 0.113 mM for mycothione (30°C, pH 7.5) [Stewart 2008]; 0.438 mM for benzyl 2-(-N-acetyl-L-cysteinyl) amino-2-deoxy-alpha-D-glucopyranoside disulfide (30°C, pH 7.5) [Stewart 2008]; 0.463 mM for 2-(-N-acetyl-L-cysteinyl) amino-2-deoxy-alpha-D-glucopyranoside disulfide (30°C, pH 7.5) [Stewart 2008]; 0.61 mM for methyl 2-(-N-acetyl-L-cysteinyl) amino-2-deoxy-alpha-D-glucopyranoside disulfide (30°C, pH 7.5) [Stewart 2008]; 0.113 mM for mycothione [Hamilton 2009]; 0.268 mM for 5-(benzyl 2-(N-acetyl-L-cysteinyl) amino-2-deoxy-alpha-D-glucopyranoside)-dithio-2-nitrobenzoate [Hamilton 2009]; 0.438 mM for benzyl 2-(N-acetyl-L-cysteinyl) amino-2-deoxy-alpha-D-glucopyranoside disulfide [Hamilton 2009]; stopped-flow kinetics [Kumar 2017]
kcat in Mycobacterium tuberculosis: 30 s-1 for NADH [Patel 2001]; 129 s-1 for NADPH [Patel 2001]; 0.033 s-1 for diospyrin (pH 7.6, 30°C) [Mahapatra 2007]; 0.063 s-1 for neodiospyrin (pH 7.6, 30°C) [Mahapatra 2007]; 0.254 s-1 for 7-methyljuglone (pH 7.6, 30°C) [Mahapatra 2007]; 0.324 s-1 for juglone (pH 7.6, 30°C) [Mahapatra 2007]; 0.435 s-1 for 8-chloro-5-methoxy-7-methyl-1,4-naphthoquinone (pH 7.6, 30°C) [Mahapatra 2007]; 0.483 s-1 for menadione (pH 7.6, 30°C) [Mahapatra 2007]; 20 s-1 for NADH (25°C) [Newton 2008]; 129 s-1 for NADPH (25°C) [Newton 2008]; 190 s-1 for NADP+ (25°C) [Newton 2008]; 25.54 s-1 for methyl 2-(-N-acetyl-L-cysteinyl) amino-2-deoxy-alpha-D-glucopyranoside disulfide (30°C, pH 7.5) [Stewart 2008]; 36.99 s-1 for benzyl 2-(-N-acetyl-L-cysteinyl) amino-2-deoxy-alpha-D-glucopyranoside disulfide (30°C, pH 7.5) [Stewart 2008]; 68.76 s-1 for mycothione (30°C, pH 7.5) [Stewart 2008]; 70.05 s-1 for 2-(-N-acetyl-L-cysteinyl) amino-2-deoxy-alpha-D-glucopyranoside disulfide (30°C, pH 7.5) [Stewart 2008]; 37 s-1 for benzyl 2-(N-acetyl-L-cysteinyl) amino-2-deoxy-alpha-D-glucopyranoside disulfide [Hamilton 2009]; 69 s-1 for mycothione [Hamilton 2009]; 115 s-1 for 5-(benzyl 2-(N-acetyl-L-cysteinyl) amino-2-deoxy-alpha-D-glucopyranoside)-dithio-2-nitrobenzoate [Hamilton 2009]
kcat/KM in Mycobacterium tuberculosis: 0.09 mM-1 s-1 for benzyl 2-(N-acetyl-L-cysteinyl) amino-2-deoxy-alpha-D-glucopyranoside disulfide [Hamilton 2009]; 0.427 mM-1 s-1 for 5-(benzyl 2-(N-acetyl-L-cysteinyl) amino-2-deoxy-alpha-D-glucopyranoside)-dithio-2-nitrobenzoate [Hamilton 2009]; 0.61 mM-1 s-1 for mycothione [Hamilton 2009]
Specific activity in Mycobacterium tuberculosis: 3.63 µmol/min/mg [Patel 1999]
Function in Mycobacterium tuberculosis: MtMtr is predicted to undergo a mono-to-dimeric equilibrium in solution during catalysis. Enzyme homology structure modelling [Kumar 2017]; physiological function (in Mycobacterium tuberculosis, the enzyme is part of a versatile machinery of the mycothiol-dependent system, containing the proteins mycothiol disulfide reductase (Mtr), the oxido-reductase mycoredoxin-1 (Mrx-1) and the alkyl-hydroperoxide subunit E (AhpE), system overview. The mycothiol-dependent protein ensemble regulates the balance of oxidized-reduced mycothiol, to ensure a reductive intracellular environment for optimal functioning of its proteins even uponexposure to oxidative stress) [Kumar 2017]
Variants in Mycobacterium tuberculosis: D158A/Y159A (the mutant exhibits enhanced NADPH oxidation rate compared to the wild type enzyme) [Kumar 2018]; S144A (the mutant exhibits enhanced NADPH oxidation rate compared to the wild type enzyme) [Kumar 2018]; S268A (the mutant exhibits enhanced NADPH oxidation rate compared to the wild type enzyme) [Kumar 2018]
Subunits in Mycobacterium tuberculosis: homodimer (alpha2, 2 * 50000, SDS-PAGE) [Patel 1999]; dimer (2 * 49800, about, sequence calculation, spectroscopic and dynamic light scattering structure analysis, modelling) [Kumar 2017]; MtMtr is predicted to undergo a mono-to-dimeric equilibrium in solution during catalysis. Enzyme homology structure modelling, the FAD-binding- and interface domain participate in the dimer formation [Kumar 2017]; homodimer (2 * 49800, apoenzyme in solution, calculated from amino acid sequence) [Kumar 2018]; homotetramer (4 * 49800, enzyme bound to NADPH, calculated from amino acid sequence) [Kumar 2018]
Molecular weight in Mycobacterium tuberculosis: 50000 Da (alpha2, 2 * 50000, SDS-PAGE) [Patel 1999]; 100000 Da (gel filtration) [Patel 1999]; 92000 Da (recombinant enzyme, gel filtration) [Kumar 2017]; 137000 Da (recombinant enzyme, dynamic light scattering analysis) [Kumar 2017]; 95000 Da (gel filtration) [Kumar 2018]
pH optimum in Mycobacterium tuberculosis: 7.6 (assay at) [Hamilton 2009]
Temperature optimum in Mycobacterium tuberculosis: 30 °C (assay at) [Hamilton 2009]
Cloning in Mycobacterium tuberculosis: expression in Mycobacterium smegmatis pyrF [Patel 1998]; expressed in Escherichia coli as a His-tagged fusion protein [Hamilton 2009]; functional recombinant expression of tagged enzyme [Kumar 2017]; expressed in Escherichia coli DH5alpha cells [Kumar 2018]
Purification in Mycobacterium tuberculosis: recombinant tagged enzyme by affinity chromatography and gel filtration [Kumar 2017]
Application in Mycobacterium tuberculosis: molecular biology (a DTNB-coupled assay is developed for time-dependent inhibition of Mycobacterium tubercolosis reductase employing a benzyl glycoside analogue of MSH, from which an efficient mixed disulfide substrate is chemically recycled in situ, thereby greatly reducing the substrate quantities needed for such assays) [Hamilton 2009]
Names used in Mycobacterium tuberculosis: MTR [Mahapatra 2007, Newton 2008, Hamilton 2009, Kumar 2017, Kumar 2018, Oosthuizen 2019]; mycothiol disulfide reductase [Mahapatra 2007, Stewart 2008, Hamilton 2009, Kumar 2017]; MSH disulfide reductase [Newton 2008]; mycothione reductase [Newton 2008]; MtMtr [Kumar 2017]; mycothiol disulphide reductase [Kumar 2017]; NADPH-dependent mycothione reductase [Kumar 2018]; mycothione disulphide reductase [Oosthuizen 2019]

Protein in Rhodococcus erythropolis: studied in [Butz 2020]
Natural substrates and products in Rhodococcus erythropolis: mycothione + NADPH + H+ -> 2 mycothiol + NADP+ [Butz 2020]
Substrates and products in Rhodococcus erythropolis: SeO32- + NADPH + H+ -> ? (the enzyme exibits a strong substrate preference for TeO32- over SeO32-) [Butz 2020]; TeO32- + NADPH + H+ -> ? (the enzyme exibits a strong substrate preference for TeO32- over SeO32-) [Butz 2020]
KM in Rhodococcus erythropolis: 0.413 mM for TeO32- (in PBS at pH 7.4, temperature not specified in the publication) [Butz 2020]; 0.517 mM for TeO32- (in 20 mM HEPES, at pH 7.0, temperature not specified in the publication) [Butz 2020]; 0.779 mM for TeO32- (in 20 mM TEA-HCl, at pH 7.6, temperature not specified in the publication) [Butz 2020]; 35.23 mM for SeO32- (in 20 mM TEA-HCl, at pH 7.6, temperature not specified in the publication) [Butz 2020]; 41.14 mM for SeO32- (in 20 mM HEPES, at pH 7.0, temperature not specified in the publication) [Butz 2020]; 43.9 mM for SeO32- (in 20 PBS, at pH 7.4, temperature not specified in the publication) [Butz 2020]
kcat in Rhodococcus erythropolis: 0.2 s-1 for TeO32- (in PBS at pH 7.4, temperature not specified in the publication) [Butz 2020]; 1 s-1 for TeO32- (in 20 mM HEPES, at pH 7.0, temperature not specified in the publication) [Butz 2020]; 1.48 s-1 for TeO32- (in 20 mM TEA-HCl, at pH 7.6, temperature not specified in the publication) [Butz 2020]; 3.67 s-1 for SeO32- (in 20 PBS, at pH 7.4, temperature not specified in the publication) [Butz 2020]; 5.46 s-1 for SeO32- (in 20 mM HEPES, at pH 7.0, temperature not specified in the publication) [Butz 2020]; 8.29 s-1 for SeO32- (in 20 mM TEA-HCl, at pH 7.6, temperature not specified in the publication) [Butz 2020]
kcat/KM in Rhodococcus erythropolis: 0.13 mM-1 s-1 for SeO32- (in 20 mM HEPES, at pH 7.0, temperature not specified in the publication) [Butz 2020]; 0.24 mM-1 s-1 for SeO32- (in 20 mM TEA-HCl, at pH 7.6, temperature not specified in the publication) [Butz 2020]; 0.48 mM-1 s-1 for TeO32- (in PBS at pH 7.4, temperature not specified in the publication) [Butz 2020]; 1.9 mM-1 s-1 for TeO32- (in 20 mM TEA-HCl, at pH 7.6, temperature not specified in the publication) [Butz 2020]; 1.93 mM-1 s-1 for TeO32- (in 20 mM HEPES, at pH 7.0, temperature not specified in the publication) [Butz 2020]; 11.96 mM-1 s-1 for SeO32- (in 20 PBS, at pH 7.4, temperature not specified in the publication) [Butz 2020]
Subunits in Rhodococcus erythropolis: x * 49000, SDS-PAGE [Butz 2020]
pH optimum in Rhodococcus erythropolis: 7 [Butz 2020]
Cloning in Rhodococcus erythropolis: expressed in Escherichia coli BL21(DE3) cells [Butz 2020]
Purification in Rhodococcus erythropolis: Ni-NTA column chromatography and HiTrap DEAE column chromatography [Butz 2020]
Names used in Rhodococcus erythropolis: MTR [Butz 2020]

Protein in Corynebacterium glutamicum: studied in [Ordonez 2009, Si 2016, Liu 2021, Chen 2021]
Natural substrates and products in Corynebacterium glutamicum: mycothione + NADPH + H+ -> 2 mycothiol + NADP+ [Si 2016, Liu 2021]; 2 mycothiol + NADP+ <=> mycothione + NADPH + H+ [Chen 2021]; mycothione + NADPH + H+ <=> 2 mycothiol + NADP+ [Chen 2021]
Substrates and products in Corynebacterium glutamicum: mycothione + NADPH + H+ -> mycothiol + NADP+ [Ordonez 2009]
Cofactors in Corynebacterium glutamicum: NADPH [Ordonez 2009, Chen 2021]; NADPH (dependent on) [Si 2016, Liu 2021]
Function in Corynebacterium glutamicum: malfunction (in vivo Mtr knockout strain shows that the enzyme is involved in arsenate (As(V)) resistance suggesting a possible relation with the arsenate reductase activities) [Ordonez 2009]; metabolism (cellular mycothiol metabolism, overview. Under stress conditions, proteins are oxidized to mixed disulfides with MSH to form S-mycothiolated proteins that is reversed by the Mrx1/Mtr/MSH pathway) [Si 2016]; physiological function (the enzyme maintains intracellular redox homeostasis. The physiological roles of Mtr in resistance to oxidative stresses are corroborated by decreased reactive oxygen species levels, reduced carbonylation damage, decreased loss of reduced protein thiols, and a massive increase in the levels of reversible protein thiols in Mtr-overexpressing cells exposed to stressful conditions) [Si 2016]
Expression in Corynebacterium glutamicum: up-regulated (enzyme expression is positively regulated by SigH, the stress-responsive extracytoplasmic function-sigma (ECF-sigma) factor) [Si 2016]
Variants in Corynebacterium glutamicum: overexpression of mycothiol disulfide reductase enhances Corynebacterium glutamicum robustness by modulating cellular redox homeostasis and antioxidant proteins under oxidative stress. Overexpression of Mtr causes a marked increase in the ratio of reduced to oxidized mycothiol (MSH:MSSM), and significantly enhances the activities of a variety of antioxidant enzymes, including mycothiol peroxidase (MPx), mycoredoxin 1 (Mrx1), thioredoxin 1 (Trx1), and methionine sulfoxide reductase A (MsrA). The mycothione levels of enzyme expressing cells are lower than those of untransfectde cells under H2O2, ciprofloxacin, CdCl2, N-ethylmaleimide, iodoacetamide, methylglyoxal, and 1-chloro-2,4-dinitrobenzene stresses, no significant difference in MSH or MSSM levels when both cells are exposed to formaldehyde and rifamycin SV [Si 2016]
pH optimum in Corynebacterium glutamicum: 8 (assay at) [Ordonez 2009]
Temperature optimum in Corynebacterium glutamicum: 37 °C (assay at) [Ordonez 2009]
Cloning in Corynebacterium glutamicum: overexpression of His6-tagged enzyme from expression vector pXMJ19 in Corynebacterium glutamicum. Transfected cells show increased tolerance to reactive oxygen species induced by oxidants, bactericidal antibiotics, alkylating agents, and heavy metals [Si 2016]
Names used in Corynebacterium glutamicum: MTR [Ordonez 2009, Liu 2021, Chen 2021]; mycothione reductase [Ordonez 2009]; mycothiol disulfide reductase [Si 2016]

Protein in Mycobacterium tuberculosis H37Rv: mtr (P9WHH3) [Patel 1999, Kumar 2017]; studied in [Kumar 2018]
Natural substrates and products in Mycobacterium tuberculosis H37Rv: mycothiol disulfide reductase (Mtr) interacts with the oxido-reductase Mycoredoxin-1 (Mrx-1). the MtMtr-MtMrx-1 interaction is characterized by a fast exchange regime, critical residues by NMR spectroscopy and docking studies, overview [Kumar 2017]; mycothione + NADPH + H+ -> 2 mycothiol + NADP+ [Kumar 2017, Kumar 2018]
Substrates and products in Mycobacterium tuberculosis H37Rv: 2,6-dimethylbenzoquinone + NADPH -> ? [Patel 1999]; 5-hydroxy-1,4-naphthoquinone + NADPH -> ? [Patel 1999]; desmyoinositol mycothione + NADPH -> ? [Patel 1999]; DTNB + NADPH -> ? [Patel 1999]; mycothione + NADPH -> mycothiol + NADP+ [Patel 1999]

Protein in Mycobacterium tuberculosis variant bovis: studied in [Hayward 2004]
Natural substrates and products in Mycobacterium tuberculosis variant bovis: mycothione + NADPH -> mycothiol + NADP+ (the enzyme is involved in mycothiol metabolism. Mycothiol may play an important role in the survival and adaption of mycobacteria to oxidative stress caused by normal metabolism, ir induced by the action of anti-tubercular drugs) [Hayward 2004]
Cofactors in Mycobacterium tuberculosis variant bovis: NADPH [Hayward 2004]
Source tissue in Mycobacterium tuberculosis variant bovis: cell culture (gene is actively transcribed during logarithmic growth) [Hayward 2004]
Application in Mycobacterium tuberculosis variant bovis: medicine (the enzyme is sensitive to free radical generating antituberculosis drugs and may be useful target for new drug development) [Hayward 2004]
Names used in Mycobacterium tuberculosis variant bovis: NADPH-dependent mycothiol reductase [Hayward 2004]

Protein in Rhodococcus erythropolis PR4: studied in [Butz 2020]
Natural substrates and products in Rhodococcus erythropolis PR4: mycothione + NADPH + H+ -> 2 mycothiol + NADP+ [Butz 2020]
Substrates and products in Rhodococcus erythropolis PR4: SeO32- + NADPH + H+ -> ? (the enzyme exibits a strong substrate preference for TeO32- over SeO32-) [Butz 2020]; TeO32- + NADPH + H+ -> ? (the enzyme exibits a strong substrate preference for TeO32- over SeO32-) [Butz 2020]

Protein in Mycolicibacterium smegmatis: studied in [Holsclaw 2011]
Function in Mycolicibacterium smegmatis: physiological function (in a mycothione disulfide reductase mutant, mycothiol levels decrease only upon treatment with peroxide) [Holsclaw 2011]
Application in Mycolicibacterium smegmatis: analysis (rapid method for the relative quantification of mycothiol using high-sensitivity mass spectrometry with selected ion monitoring. The method uses only minimal sample cleanup, and does not require advanced chromatographic equipment or fluorescent compounds) [Holsclaw 2011]

Protein in Mycolicibacterium smegmatis mc(2)155 / ATCC 700084: studied in [Holsclaw 2011]

References:
[Patel 1998] Patel, M.P.; Blanchard, J.S. Synthesis of des-myo-inositol mycothiol and demonstration of a mycobacterial specific reductase activity (1998), J. Am. Chem. Soc., 120, 11538-11539.
[Patel 1999] Patel, M.P.; Blanchard, J.S. Expression, purification, and characterization of Mycobacterium tuberculosis mycothione reductase (1999), Biochemistry, 38, 11827-11833.
[Patel 2001] Patel, M.P.; Blanchard, J.S. Mycobacterium tuberkulosis mycothione reductase: pH dependence of the kinetic parameters and kinetic isotope effects (2001), Biochemistry, 40, 5119-5126.
[Hayward 2004] Hayward, D.; Wiid, I.; van Helden, P. Differential expression of mycothiol pathway genes: are they affected by antituberculosis drugs? (2004), IUBMB Life, 56, 131-138.
[Mahapatra 2007] Mahapatra, A.; Mativandlela, S.P.; Binneman, B.; Fourie, P.B.; Hamilton, C.J.; Meyer, J.J.; van der Kooy, F.; Houghton, P.; Lall, N. Activity of 7-methyljuglone derivatives against Mycobacterium tuberculosis and as subversive substrates for mycothiol disulfide reductase (2007), Bioorg. Med. Chem., 15, 7638-7646.
[Newton 2008] Newton, G.L.; Buchmeier, N.; Fahey, R.C. Biosynthesis and functions of mycothiol, the unique protective thiol of actinobacteria (2008), Microbiol. Mol. Biol. Rev., 72, 471-494.
[Stewart 2008] Stewart, M.J.; Jothivasan, V.K.; Rowan, A.S.; Wagg, J.; Hamilton, C.J. Mycothiol disulfide reductase: solid phase synthesis and evaluation of alternative substrate analogues (2008), Org. Biomol. Chem., 6, 385-390.
[Ordonez 2009] Ordonez, E.; Van Belle, K.; Roos, G.; De Galan, S.; Letek, M.; Gil, J.A.; Wyns, L.; Mateos, L.M.; Messens, J. Arsenate reductase, mycothiol, and mycoredoxin concert thiol/disulfide exchange (2009), J. Biol. Chem., 284, 15107-15116.
[Hamilton 2009] Hamilton, C.J.; Finlay, R.M.; Stewart, M.J.; Bonner, A. Mycothiol disulfide reductase: A continuous assay for slow time-dependent inhibitors (2009), Anal. Biochem., 388, 91-96.
[Holsclaw 2011] Holsclaw, C.M.; Muse, W.B.; Carroll, K.S.; Leary, J.A. Mass Spectrometric Analysis of Mycothiol levels in wild-type and mycothiol disulfide reductase mutant Mycobacterium smegmatis (2011), Int. J. Mass Spectrom., 305, 151-156.
[Kumar 2017] Kumar, A.; Nartey, W.; Shin, J.; Manimekalai, M.S.S.; Grueber, G. Structural and mechanistic insights into mycothiol disulphide reductase and the mycoredoxin-1-alkylhydroperoxide reductase E assembly of Mycobacterium tuberculosis (2017), Biochim. Biophys. Acta, 1861, 2354-2366 .
[Si 2016] Si, M.; Zhao, C.; Zhang, B.; Wei, D.; Chen, K.; Yang, X.; Xiao, H.; Shen, X. Overexpression of mycothiol disulfide reductase enhances Corynebacterium glutamicum robustness by modulating cellular redox homeostasis and antioxidant proteins under oxidative stress (2016), Sci. Rep., 6, 29491 .
[Liu 2021] Liu, Y.; Li, X.; Luo, J.; Su, T.; Si, M.; Chen, C. A novel mycothiol-dependent thiol-disulfide reductase in Corynebacterium glutamicum involving oxidative stress resistance (2021), 3 Biotech, 11, 372 .
[Kumar 2018] Kumar, A.; Subramanian Manimekalai, M.S.; Grueber, G. Substrate-induced structural alterations of Mycobacterial mycothione reductase and critical residues involved (2018), FEBS Lett., 592, 568-585 .
[Butz 2020] Butz, Z.J.; Hendricks, A.; Borgognoni, K.; Ackerson, C.J. Identification of a TeO32- reductase/mycothione reductase from Rhodococcus erythropolis PR4 (2020), FEMS Microbiol. Ecol., 97, fiaa220 .
[Chen 2021] Chen, K.; Yu, X.; Zhang, X.; Li, X.; Liu, Y.; Si, M.; Su, T. Involvement of a mycothiol-dependent reductase NCgl0018 in oxidative stress response of Corynebacterium glutamicum (2021), J. Gen. Appl. Microbiol., 67, 225-239 .
[Oosthuizen 2019] Oosthuizen, C.; Gasa, N.; Hamilton, C.; Lall, N. Inhibition of mycothione disulphide reductase and mycobacterial biofilm by selected South African plants (2019), South Afr. J. Bot., 120, 291-297 .